Operon: lnrL to lnrN operon
Species: Bacillus subtilis 168
Database: SubtiWiki

Genes in order:
1. lnrL (BSU_08310): ABC transporter (ATP-binding protein)
2. lnrM (BSU_08320): ABC transporter (membrane protein)
3. lnrN (BSU_08330): ABC transporter (membrane protein)

Activated by: lnrK
Sigma factor: sigF, sigG
